mmu-miR-3098-3p
Mus musculus, miRTarBase

Content: experimentally tested microRNA to target interactions; genes are those of the organism named

Weak evidence from HITS-CLIP, PMID 19536157 (1):
- Hrk (harakiri, BCL2 interacting protein (contains only BH3 domain))

Weak evidence from HITS-CLIP, PMID 21258322 (8):
Cpm, Dmbx1, Lars2, Mrps14, Prrc1, Rragd, Sap18, Zfp951

Weak evidence from HITS-CLIP, PMID 23597149 (3):
Bcl2, Mbtps2, Prkce

Weak evidence from HITS-CLIP, PMID 25083871 (3):
Cpox, Adcy1, Elavl3
